CCL26: innate immunity interactions
Curated in InnateDB. Organism: Homo sapiens.

APP interacts with CCL26 (physical association; CCL26 dna). protein array, PMID 21832049
CCL26 interacts with CCR1 (physical association; CCL26 dna). competition binding, precursor B cell, PMID 15039444
CCL26 interacts with CCR2 (physical association; CCL26 dna). competition binding, precursor B cell, PMID 12689946
CCL26 interacts with CCR3 (physical association). experimental interaction detection, PMID 10488147; competition binding, precursor B cell, PMID 10488147; competition binding, PMID 16102831
CCL26 interacts with CCR3 (physical association; CCL26 dna). experimental interaction detection, PMID 10488147; competition binding, precursor B cell, PMID 10488147; competition binding, PMID 16102831
CCL26 interacts with CCR5 (physical association; CCL26 dna). competition binding, precursor B cell, PMID 15039444
CCL26 interacts with CX3CR1 (physical association; CCL26 dna). competition binding, precursor B cell, PMID 20974991
CCL26 interacts with STAT6 (transcriptional regulation; CCL26 dna). electrophoretic mobility shift assay, fibroblast, PMID 11544308; electrophoretic mobility shift assay, epithelial cell, colonic adenocarcinoma cell line, PMID 16084752
CCL26 physically interacts with STAT6 (physical interaction; CCL26 dna). electrophoretic mobility supershift assay, kidney cell line, PMID 18191727